RHEA:55628: an N(7)-methyl-2'-deoxyguanosine in double-stranded DNA + H2O = N(7)-methylguanine + a 2'-deoxyribose 5'-monophosphate in double-stranded DNA + H(+)

Left side:
- an N(7)-methyl-2'-deoxyguanosine in double-stranded DNA: GENERIC:14242; reactive part N(7)-methyl-dGMP residue (CHEBI:139097)
- H2O [water]: CHEBI:15377; formula H2O, charge 0; SMILES O
Right side:
- N(7)-methylguanine [2-amino-7-methyl-1,7-dihydro-6H-purin-6-one]: CHEBI:28664; formula C6H7N5O, charge 0
- a 2'-deoxyribose 5'-monophosphate in double-stranded DNA: GENERIC:14231; reactive part a 2'-deoxyribose 5'-monophosphate residue (CHEBI:139095)
- H(+) [hydron]: CHEBI:15378; formula H, charge 1; SMILES [H+]
Status: approved, chemically balanced.

Literature: PMID:29054852
